Type: protein
Organism: Homo sapiens

Curated causal relations that act on it:
- ASH2L (Set1/Ash2 histone methyltransferase complex subunit ASH2) up-regulates the activity of [this protein] by binding.
  Evidence (PMID 20463296; Homo sapiens; Regulation): [this protein] interacts with Ash2l in both yeast and mammalian cells and Ash2l acts as a transcriptional co-activator in luciferase reporter assays.
- PITX2 (Pituitary homeobox 2) represses the expression of [this protein] by transcriptional regulation (indirect).
  Evidence (PMID 20129917; Homo sapiens; Regulation): Pitx2 activated Tbx4, Tbx15, and Mga and repressed [this protein], Tbx2, Tbx5, and Tbx6 expression.

Regulated entity: TBX1
Identifier: O43435
Protein name: T-box transcription factor TBX1